Transcription factor: Med (Medea)
Organism: Drosophila melanogaster
Source: DroID transcription factor to gene interactions (part 2 of 2)

Targets from modENCODE-24-JAN-11, continued:
Ctu1, Pten, CG8441, COX7AL, Lis-1, Mid1, CG7156, ZAP3, scaf6, caps, Grx5, Xpc, CG13101, Prosbeta2, CG11109, CG4511, CG33791, Acsl, ct, CG13287, PGAP2, phtf, CG31223, Nle, Aduk,
CG32053, sotv, Duba, CG32428, ppan, Sgf11, Kap-alpha1, CG12093, PAN3, Hgsnat, tum, CG6195, CG15876, Vha14-1, Cep135, crim, TfIIEbeta, CG10600, D1, bib, CG1161, heix, phu, Nnf1a, numb,
E(spl)malpha-BFM, CG7565, Ehbp1, rdgBbeta, Den1, p23, CG13005, CG13148, Trxr1, mRpS2, CG13917, poe, Ctf4, CG9257, Gbs-70E, CG14408, CG34316, CG3071, Atxn7, qsm, E(spl)m4-BFM, CG5191, Jasper, Coq9, Rab10,
mRpL42, RabGGTb, CG30338, trn, ncm, Scgalpha, nes, Prp38, CG7044, Coq4, E(spl)m3-HLH, DUBAI, CG1637, GMF, sni, mRpL40, CG8379, mRpL55, CG10492, bonsai, Dysb, Smyd4-1, IntS6, hep, Mtch,
Bap170, Hmgcr, Trmt112, Cks85A, CG14561, CG11018, tth, pit, Arpc2, Apc, SmB, Smox, Sardh, eEF1beta, tank, Ankle2, MED7, loaf, Ran, Oatp30B, CG11857, RpL22, CG12134, CG8833, corn,
CG6724, CG12343, CG11069, B-H1, CG13926, gt, jing, CG8531, CG15118, Mkp3, CG32202, mbt, Septin5, CG12496, CSN3, CG5986, CG9919, Lrrk, Glg1, Hs2st, sas, CG9839, Mcm5, Npc1a, Nlp,
CG6769, FRG1, CG11986, Cchl, Grp170, l(3)87Df, Atg6, PolE1, NetA, DCTN6-p27, CG8777, qkr58E-2, gbb, asl, Naa30A, Pop1, CG3216, Hsepi, Uggt, Sec3, Tango5, CG31937, aurA, CG4020, spn-E,
SCCRO4, vsg, RpL4, Spn88Eb, prd1, mnb, CG2972, dgt2, FBgn0262735, mod, ova, CG34298, Gale, CtsB, cni, Sox14, CG18170, shg, Mul1, hook, EloC, hyx, RpL21, ClpX, CG7071,
FBXO11, CG8468, sina, fend, Lapsyn, CG34348, Diap1, CG14662, Def, nub, RhoGEF2, Cog2, fand, pros, Bap60, l(2)37Bb, RpL35A, Cyp4g1, CG7889, CG31643, Ggamma1, Amun, l(2)k05819, elg1, Sox102F,
GlcAT-S, FBgn0031842, RhoGAP54D, CG42380, CG10431, cer, Mtl, pie, CG7484, rdx, CG12065, RnrS, scramb2, Dis3, Pex3, peng, cdi, CG7550, CG9254, tws, idc, CG6791, Naa20A, Hmt-1, lin,
Mrm2, mkg-p, CG10171, nocte, CG43693, CG8478, Dpm1, FBgn0005592, FBgn0025806, FBgn0016700, Pkn, san, stac, Wdr24, CG2202, kdn, AstA-R1, CG32243, Bap55, AGO1, Mkp, CG10465, CG33170, GlnRS, CG7988,
Fs(2)Ket, ths, Ufm1, mats, sut1, UQCR-C1, Polr2L, x16, Cul4, CG34159, Bub3, CG1316, Pdha, mRpL2, mRpS24, Efr, unc-5, loj, Sirt2, Vps33B, lark, N, Rubicon, Uev1A, Vps24,
COX4, frj, scw, CG2246, vri, Sec22, CAH7, Clc, FBgn0259234, CG3776, Vsx1, rt, ND-B15, BOD1, mRpS10, GstE14, trio, Hcf, Rpn10, syd, CG12730, Aptx, tll, RabX1, tmod,
Papst2, FBgn0025286, Sec61beta, Sh3beta, lncRNA:CR34044, stwl, Bulli, Jhbp6, phyl, Tmem214, gny, CG9215, Doc3, PolI, CG10973, Rab35, Tctp, Eb1, Tango6, Alg11, robo2, amn, CG34116, geko, vlc,
eIF2Bbeta, CG6565, GstS1, CG42747, Mettl2, CG13217, Slh, CG32436, Dronc, CG8728, Ucp4B, Klp98A, sna, boca, spn-A, ey, Tsp97E, Syb, RpL32, CG14207, Git, Cypl, Rx, beat-Ia, CG12204,
Act5C, park, Pof, Dmtn, CG4101, Nop17l, Csp, myo, SelR, dmrt99B, CG42240, stg, CG17636, CG3609, Nin, stumps, Top1, CtIP, xit, Pex10, CG9436, CG3655, CG9426, CG4854, heca,
Esp, Tab2, CG8461, swm, Lim1, dnk, CG9915, Cnot4, Ih, pigs, bru3, Nup37, CG15435, Fitm, sgl, Taf8, ND-23, RpL27, bwa, Tbce, RpS17, CG13982, nuf, CG3792, CG4294,
Fer2LCH, CG3719, sca, CG34242, Fib, CG4681, Hyls1, aos, CG14965, Ote, l(3)neo43, TAF1C-like, vn, AMPKalpha, ph-d, Lint-1, Hs6st, FBgn0027885, CG17721, Smu1, rictor, Idh3a, CG33230, CG42307, Dsor1,
Ctr9, CG5382, CG6659, Non1, stai, CAP, CG4281, eff, dan, CG3223, Sfmbt, CG42615, phol, enc, Cyp310a1, Mfe2, mus304, CG31908, hydra, CG15892, Kmn1, Best1, Zasp66, CG14646, CG3163,
MCTS1, CG30423, CG2218, Mes2, spg, kcc, RpL37-1, drpr, Golgin104, Nmdmc, Sema2b, bol, wts, Unc-115a, CG9801, fkh, CG10151, CG3793, CG3356, Cdc14, srl, vers, CG30349, CG10147, CG13344,
CG7728, CG12818, ix, nopo, PEK, CG11089, CG8366, PyK, E(var)3-9, BomT3, CG32104, Rrp1, NitFhit, CG8578, Deaf1, dmrt11E, gro, pr, CG14630, angel, Pask, AnxB9, CG12769, Dek, Uba4,
CG17776, Cdk1, Snx16, FBgn0032906, Ldh, CG10445, Art7, Ype, dome, Dph5, Uba3, CG4972, eIF4H1, CG12541, luna, beta3GalTII, Mob4, noc, Chc, FBgn0019886, NdufV3, Bet3, BckdhA, CG8152, wrd,
nmo, slpr, fs(1)h, CG18048, CG9588, Pep, Sin3A, CG17883, Nsun2, rst, Ubr1, Vps13B, Gprk2, FBgn0028519, CG4287, CG8620, Ost48, Nemp, BEAF-32, CG12099, Suv3, Prp39, beag, CG11882, ssp3,
CG32983, CG13850, chic, FBgn0033059, mTerf5, AP-2mu, mus201, CG5098, CG12379, COX8, bsd, enok, puf, Taf10, bdwf, wuho, Gug, CG16721, Rh5, CG32795, CG33635, CG10516, CG3552, Cka, mthl2,
Klf15, PIG-K, Cln7, Shc, Top3beta, Kat60, ND-19, Gclm, Gtpx, CG13775, CG7130, slif, Su(H), mael, MTF-1, PrBP, Vps50, CG11414, Acer, Drsl6, Elys, btd, Psf2, mu2, CG4646,
Arp2, abs, Mcr, RhoGAP93B, CG7564, dnt, eIF3g1, tsr, E(z), Cdk12, rogdi, mid, CG13185, CG9662, CG2611, CG32982, fus, TRAM, TfIIA-L, Lasp, Megf8, CG7218, pnt, amos, Smug,
r2d2, COX7B, Hakai, Nmd3, eIF1A, Tmem18, spen, RhoGAP68F, FBgn0028974, fal, Usp5, CCT2, Coa7, CG15641, FBgn0262742, CG5104, CG7706, Fcp1, pea, SIFaR, Ppat-Dpck, l(3)04053, Rpp20, CG10068, RpL10Ab,
Atet, dpa, CG1513, Sec61alpha, CG33679, Ip6k, U3-55K, CG9641, Ssl1, Sap130, Prp18, CG9062, CenG1A, flr, CG11444, Hsp60A, CG8372, Cad74A, Adsl, SAK, sog, rin, spas, CG12237, POLDIP2,
pan, Ak2, CG8726, CG34266, Fas3, janB, CG15012, Ctl1, sofe, Arp8, fax, Tm1, CG3156, Prosalpha2, lncRNA:CR32582, CG17230, CG3420, CG15601, CG10543, Afti, dnr1, asf1, CG11180, nonC, CG7963,
CG4553, jumu, CG10026, mib2, Pmm2, Art8, CG11456, Pect, CG10265, CG10898, CG32276, mRpS22, Rab18, Gen, Targ3, CG7824, Tailor, CG8031, Rpt6, RhoGAP18B, atms, Jarid2, CG13895, sn, Paris,
Cyt-b5, GCS2beta, CG7974, Taf1, CG3038, RpL18A, Patj, FBgn0001974, lin-28, SKIP, Sam-S, CG33981, Uch-L5, FBgn0029899, Gdi, FBgn0035195, HGTX, pcs, ABCB7, Smyd5, Su(var)2-10, l(3)72Dn, Ns2, gsb, SA1,
pio, Pkc98E, MED16, lncRNA:CR9162, LanB1, elav, rush, baz, Atat, Pp4-19C, NHP2, Ptx1, wek, feo, CG3386, trh, CG1789, Taz, sle, TyrRS, grnd, RfC38, RpS6, CG13204, ArgRS,
Rpn6, GlcT, yata, CG8043, CG4452, Rrp5, qless, SWIP, RpS29, SdhC, ems, CG13220, NKAIN, unc, ssx, Ir68a, CG15533, MICU3, Anp, Jra, kmr, ntc, FBgn0028665, Blos4, Or85f,
Rbcn-3B, CG4049, FBgn0033356, mRpL52, key, fzr, Lrr47, wake, Tpt, CG18507, botv, rnh1, Cnep1r2, cold, Cbl, Rca1, TM9SF3, CG18004, LTV1, CSN4, NC2alpha, gzl, CkIalpha, Lhr, Exd2,
ND-51, cno, mRpL11, CG3534, INPP5E, Rok, Sps1, CG9067, Dph3, CG10466, brm, CG7785, cnn, PGAP3, lap, da, CG15643, Prosalpha4, PMCA, Pp1-87B, Dlip2, CycC, CG14036, CG33229, CG3527,
phtm, Stip1, Rsph1, PPP1R15, CG17746, FBgn0037645, CG11123, CG10366, CG6962, drk, TMEM216, ATPsynE, PDCD-5, CG7879, CSN8, Elp2, CG18404, RabGGTa, bocks, CG10435, CG6813, msb1l, croc, coro, CR14798,
HPS4, CG13623, Nop60B, CG6685, CG12219, ec, Elal, Cpr, COX6B, CG15387, Kank, erm, Gbeta76C, CG5800, Roc1a, Pp1alpha-96A, Su(var)205, path, icln, ND-PDSW, CG8128, Cdk9, mRpL18, CG6398, vnc,
blot, CG30120, Stt3B, CheA84a, CG8349, Saf6, CG4210, Ptpmeg, alph, CG15747, CG7367, Sirt1, mei-38, MESR4, Moe, Sgsh, sktl, flfl, D12, Klp3A, Cyp40, psq, CG17129, cas, kni,
fab1, Prx5, Hsp67Ba, Rnb, rept, Brd7-9, CG5854, NimC4, Tom, kri, CG31021, Tap42, Tango10, Ack-like, yellow-e3, Afg3l2, Patr-1, CG5946, Kr-h2, PNUTS, Pgant7, KLHL18, Rsf1, Vang, ast,
CG8841, alpha4GT1, Ripalpha, Cpsf160, COX7C, CG13295, sicily, Pex11c, CG1738, CG10903, Polr2J, CG2124, Dlip3, CG4887, Csk, Ephrin, PIG-U, row, Golgin97, CG3065, Corp, Unc-76, Cyp6d5, CG14483, Tango11,
PolA1, CG14230, Pitslre, Prx4, RAF2, Mrp4, kra, CG14440, CG15482, CDase, CG33695, Set, CG16972, RpL26, Alg12, Tis11, Tsf2, dock, CG42561, Gbeta13F, B4, CG2691, PpV, put, Pdss2,
CG42699, FBgn0033466, Dtg, CG3448, emb, FBgn0004009, IntS2, CG13501, Dhod, SoxN, Hr96, klu, GatC, RpS14b, CG31516, mRpL14, NdufA3, MBD-like, Cdc6, hd, Bug22, bun, CG14427, mRpS11, blw,
AIF, CG15117, beat-IIIc, BthD, UGP, Osi3, Obp51a, oys, PRL-1, mas, ND-B17, Atg16, CG43867, dmt, otk, Ref2, Tudor-SN, Csl4, link, Pomp, Mpcp2, Atg3, fz3, Zw10, Ns3,
CG10098, Sras, FBgn0260441, Idh3b, CG9467, AlkB, skd, Amph, Fdx2, Sec61gamma, lgs, Ptp61F, CG4686, CG3700, Fpgs1, lama, Cnb, Rheb, woc, CG32069, ND-B14.7, CG3702, COX7AL2, pcx, Ibf2,
Ubr3, CG9003, Hrb27C, CG31729, PIG-N, ATP6AP2, Rpt5, gudu, CG32409, ND-15, Sp1, FBgn0051713, CG7137, Nt5a, tbrd-2, pck, wun, Galphai, Atac3, jb, jet, Hibch, CG14111, Cam, Hsf,
toc, S6k, eIF2beta, Polr2C, sll, ncd, nudE, CG34433, Sting, CG32163, kis, Srp54k, Fbw5, FAM21, JhI-21, CG2854, rdog, CG34313, CG33155, c(2)M, Tsr1, Pgi, CG12213, CG5885, crol,
Grx3, CG11367, CG11839, kermit, CG11362, Rab21, CG12159, l(3)neo38, Rpi, CG4080, Lnk, CG17271, ro, CG11052, Orai, RecQ5, CG6051, RpS18, CG32052, CG44774, slmo, Taf6, nsl1, SCAP, CG7872,
CG4572, Larp4B, ssh, RpS5a, Trf, mthl1, CG15696, Pgd, CG2790, spartin, Ndf, CG30108, wac, CG14043, Klp67A, Rif1, Neos, mus312, scrib, Atg9, eIF3b, bcn92, CG10333, Atg18b, CG1105,
CG2818, Ubi-p5E, CG11357, comm2, ZnT63C, Gmppb, Cdep, CG3349, CG8924, IleRS, fz4, CG31365, RanBPM, FBgn0262511, CG7382, FBgn0035002, Oga, U2A, CG10565, PVRAP, Sap30, tara, ver, c11.1, CG3036,
CG5504, hang, M6, CG1371, Cat, CG9286, gkt, CG30427, nab, Rassf, Prosbeta7, CG42374, CG12744, dpr19, CG9147, Map205, CG4364, CG31698, l(2)SH0834, CG14621, Nubp2, CG1677, sra, stmA, Mdh2,
CG11030, ap, Phae1, su(sable), Mtap, CG17672, Nf-YB, CG13667, CLIP-190, His3.3A, ics, Scox, CG34126, LeuRS-m, Grip71, MESR3, RpLP0-like, CG10467, CG12985, gdl, Act42A, ND-75, pav, DAAM, CG32176,
Slimp, Cdc2rk, FBgn0034967, SmE, Cbp20, FBgn0039450, Pka-C1, Veneno, bsk, Cys, Ect3, PolA2, CG9410, DENR, osi, Opbp, l(3)psg2, KP78a, slp1, CG14488, MFS16, mRpS14, Saysd1, CG9775, sno,
Bdp1, BtbVII, Nipsnap, bard, eco, ERR, Gart, ex, Men-b, Zip71B, CG11149, Rbp1, Sf3a2, NANS, CG4949, kipf, step, E(bx), CG13671, Prx6a, WRNexo, Mcm10, Meics, U2af38, Rop,
CG32532, Mlc-c, Nrd1, Rcd4, dlp, DIP1, CG4036, Phb2, RNF220, CG3808, Spt3, CG15771, CG31875, Hou, babos, Mettl5, nAChRbeta3, CG2004, drongo, ImpL2, Ssadh, lectin-22C, Prat, CG42381, PIG-B,
Etfb, Six4, hay, goe, eIF3i, Prosalpha7, trbl, CG6454, CycH, ECSIT, CG6961, CG14210, Glo1, Ldaf1, l(2)gl, CG14050, CG5937, beta-Man, Galphao, veil, Dys, CG8388, Prim2, lic, CG11164,
CG15701, Pgm2a, Pepck2, CG8298, sol, CG15629, tna, CG8960, Oscillin, l(2)dtl, Pits, CG15528, Obp99a, Caper, CG34164, Brd8, Actn, E(spl)mbeta-HLH, Lsm10, CG2182, CG7376, Sr-CII, Lrch, CG32100, Asciz,
gukh, Strn-Mlck, raptor, mrt, Cox11, stx, Lpt, FBgn0021818, mRpL46, CG5355, Roe1, Nup43, Isha, CG34140, CG7420, Nelf-E, EMRE, sel, sc, mRpL48, CG15059, Kr, shn, CG4042, E(spl)m2-BFM,
CG3104, CG42375, Zasp52, pes, spdi, CG16952, Kpc2, Tre1, CG32809, gwl, pasi2, raw, Arglu1, beta'COP, Ndc80, danr, ebd1, Fatp1, BORCS7, Gos28, CG7483, Yod1, RpS2, htk, Cap-H2,
Spase12, insb, smash, CG7806, Arf6, Aldh-III, CG31224, CG9485, esn, Hph, sty, CG2217, sob, eya, Cubn2, Hao, CG14505, Elba2, CG3788, mtgo, srp, trx, CG12325, Nrx-IV, Tim9a,
CG33672, CG14860, CG6712, fj, CG10958, l(3)L1231, CG12177, bc10, CG15269, Cpsf6, Su(P), Hrd3, Slip1, CG6833, Alg2, Pxt, Pgls, CG1116, Delta, Tango14, dmpd, Rpn11, Trissin, Fadd, egl,
CG5276, Cpr47Eg, mRpL47, HERC2, barc, CG34183, Pex12, CG5664, CG13742, CG6664, CG11141, CG9799, CG9302, exex, Trf4-1, CG3815, Pex16, Rtc1, CG42306, Noc3, mask, nesd, Sirup, Tom70, RpL35,
Abcd3, Usf, CG7800, CG7692, SCCRO3, Ack, TBPH, GC1, hkb, CG5112, CG14767, Dlic, Gmd, asRNA:CR32252, Bet1, btn, mtd, Ppt1, bab2, CG4660, CG15107, mRpL17, Polr1B, Myb, BubR1,
CG6191, Muted, Klp31E, CG9961, drl, Acp26Ab, MED9, Nhe2, Golgin245, CG15717, CG6937, CG10809, CG4565, tal-3A, Cyt-c1, cv, svr, ghi, CG31064, Inx2, nop5, RpS7, Mppe, CG4022, CG16815,
CG7789, Tom7, Fpps, HmgD, Rpn8, RhoGAPp190, Zip99C, CG30503, CG31121, regucalcin, Trax, Ncoa6, CG8414, Rac1, CG13919, CG34015, CG12391, Neb-cGP, mib1, alphaCOP, Fas2, CG15445, EMC4, NK7.1, Raf,
CG8176, EMC1, msl-3, FBgn0000054, ZIPIC, ph-p, dsh, melt, FBgn0005630, YL-1, CG6418, SC35, cm, Scm, yrt, CG16868, ICA69, CG1239, AnxB11, CG1965, Rab14, CG8149, CG2698, eRF1, p,
CG7133, CG5003, CG3862, heph, Cul2, CG33169, l(1)G0004, CG30161, Traf4, CG7276, Nox, caly, Mco1, CG32590, wdb, Optix, CG12194, PpD3, rswl, Hsp22, CG30373, CG10874, CG10286, AspRS-m, HINT1,
RpL23A, pxb, RpS28a, Mocs2B, Mvl, Brd, Tnks, CG1142, mbf1, CG7970, MED28, mthl8, ppk5, Ufc1, CG3558, dgt1, Prp5, mRpS25, CG2059, eRF3, Dip-C, dgo, ato, Hmr, CG2608,
Mbs, CG33331, CG12851, CG16896, fy, Mob2, EloB, Syx8, CG42340, CG44838, Xrp1, CG4702, Nf-YC, HP5, cg, CG5346, e(r), CtsL1, CG32638, CG3919, CG6843, TTLL4A, mirr, FBgn0015324, lectin-24Db,
CG2116, app, Surf6, La, REPTOR, CG9752, CG2310, Btnd, His2Av, CG15443, wnd, dsd, Vps13D, fd102C, Rpn13, Pis, Su(dx), CG10646, knrl, Bgb, Ank, spin, Karybeta3, MrgBP, RpL34a,
CG4230, Cdk7, MYPT-75D, Taf12, Rtnl1, Rpp25, daed, Met, Srrm234, MED22, CG31301, CG15111, Spg7, Mcm7, Rrp46, bys, capt, unc-119, CG33203, U2af50, CG17221, iPLA2-VIA, tai, CG17002, CG1271,
FBgn0003887, Dhc36C, Incenp, Cyp317a1, mbc, rg, glu, CG4293, boi, CG13807, CG8788, moi, Sec20, Vps53, Bre1, gish, l(1)G0289, Rhau, mIF3, CG10321, CG7326, CG17597, ZnT77C, mRpL27, Trmt61,
CG2224, Dora, RIOK2, CG3634, toy, CG31381, Mlf, SmydA-3, Nufip, Stt3A, sim, ND-ACP, CG7183, RpL36A, halo, Mipp2, mio, CG6805, Snap24, HUWE1, Mad1, thoc6, Hmu, Rbbp5, kibra,
CG4537, CG6321, CG5543, homer, Sec8, dco, fln, cic, Ttc19, CstF50, dwg, mtm, CG10731, CG1416, SdhBL, RpLP0, His4r, Vps25, beta-Spec, pst, CG13609, Atg13, CG32447, noi, CG3847,
Kebab, Khc-73, Dp, CG12025, bur, tkv, Mps1, kuz, foi, okr, CG5611, Tom40, CG8677, HnRNP-K, Brca2, rux, gsb-n, CG4957, FBgn0011241, PIG-P, jigr1, msi, loco, PIG-M, Rcc1,
eEF1delta, SkpA, Kap3, XNP, lwr, hth, fl(2)d, AP-2sigma, Slc25A46a, Upf2, CG12091, CG6511, neb, Arl6IP1, hop, wdn, mRpS21, CG9727, Rpn12, Npl4, CG30323, mthl5, Scr, HDAC4, RpS19b,
grn, CG5938, Polr2K, Scamp, Kdm4B, CG17681, Pdp, PCNA2, Tsp39D, CG4278, Con, Atx2, Ssdp, Ciz1, Vamp7, unc-104, ACOX1, BCL7-like, CG42542, CG17816, Gr5a, uncNacbeta, Toll-7, amx, CG3225,
CG14966, Cdc45, hng3, Cdc5, Usp14, CG32816, CG5757, PAN2, aay, Hcs, CG34228, Mccc1, side-V, tal-2A, CG33303, sesB, CG8320, Ac3, CG8272, Cdc50, CG6424, shrb, CG11504, fra, CG9536,
CG9921, CG31743, CG5910, eIF3c, Tgs1, Vrp1, NC2beta, Rga, THADA, CG14450, Dll, CG9114, TTLL12, CG13876, FBgn0003732, GEFmeso, Claspin, Gmap, Fen1, snama, fd96Cb, CalpA, metro, mop, CG31195,
CG8034, BaraC, CG12316, CG18659, CG1236, ArgRS-m, mRpL34, Usp2, CG4630, Ccdc58, Cks30A, Sf3b3, Dscam1, tef, dod, Nak, CG9663, FucT6, Eip63E, FBgn0259704, FBgn0033359, CkIIalpha-i1, CycA, Cand1, LPCAT,
CG5235, Dcp-1, hppy, pygo, Ythdc1, Charon, Pop2, ltl, Su(fu), LSm1, FBgn0036660, Atg4a, GABPI, CCKLR-17D3, dgrn, Galt, GATAd, Polr2I, CG16717, CG14641, CG5080, Sry-beta, Ppcs, CG12375, CG13192,
CG8079, Vha16-1, Rap1, CG11961, SA2, Buffy, CG33995, NP15.6, CG11247, wech, Tsp42Ed, Jupiter, Ubi-p63E, Cmtr1, CtBP, tou, Os-C, CG9205, Septin4, CG4041, mam, yem, Diedel, FBgn0261613, EndoGI,
CG10035, Naa15-16, Gyf, Src64B, CG15439, mRpL4, Tpr2, dpr16, Arl1, opm, CG5087, Myc, CG13630, Orct2, CG5641, Tfb4, Hsc70-5, dre4, Polr1A, CG9240, Zip48C, Cul5, DPCoAC, ppk29, CG5708,
Smg5, RpL7-like, CG15912, Wnt4, DIP2, Rab6, Rrp42, Gp210, pzg, usp, Irp-1B, CG15099, Ubc6, Phs, PSMG1, CG6654, sip3, CG11076, CG1440, Nop10, Sms, DZIP1, wun2, Naxe, CG15891,
C15, rudhira, tey, CG1233, SuUR, r, mth, dsx, AdamTS-B, AANATL4, Droj2, CG13001, Kpc1, CG1737, FBgn0026370, CG12016, Dlip1, LSm3, sick, CG33111, ND-24, TfIIEalpha, CG3337, Nhe1, Dph4,
CG16736, CG2991, Pgant5, ebi, sei, CG14645, AP-1sigma, CG8191, Pglym78, stet, Arl8, SdhA, CG33095, CG13560, Srg3, CG5339, conv, gcm, lig, APC10, Taf7, slam, Kap-alpha3, CG12929, RpS4,
Vhl, B-H2, CG14442, Polr3D, gek, CG9705, Drice, Trap1, FBgn0261606, Dr, Rrp6, CG31650, EMC2A, Miro, RpS25, AlaRS, babo, Tao, ScpX, tow, CG7611, CG1628, Paf-AHalpha, HtrA2, CG18081,
Vps2, CG16820, Polr2E, pho, FBgn0262720, RanBP3, Taldo, shot, FBgn0035416, emc, 128up, SmD2, CG2889, CG9578, ATPsyngamma, AstA-R2, CG12155, Gcn5, CG13690, CG9399, E(spl)mgamma-HLH, aux, CG14478, CG13994, RhoGAP92B,
CG43740, Pym, DCTN2-p50, CG14352, Crk, CG10383, CG42260, Kaz-m1, Pus1, CREG, sfl, lili, CG8569, CG9630, Dark, Mgtor, opa, CG1902, Sin1, CG2617, CG10914, Bap111, CstF64, CG14915, CG2921,
CAH3, Rlb1, FBgn0036998, CG6567, p47, Chrac-14, CG5989, ubl, chm, Prp3, Grip84, Sym, Secp43, Mybbp1A, CG15814, SNRPG, Ufl1, Bili, Ubx, CG9044, Nadk1a, Tmhs, CG9514, mTTF, eyg,
lace, kn, Tsp86D, Vps29, tld, CheA56a, MSBP, eIF4A, RpL7A, cype, kuk, CG6426, Arl5, CG30389, aus, GluProRS, CG11436, CG32856, DnaJ-60, Nab2, ms(3)K81, nero, CG31441, Syx13, Chro,
Prosbeta3, mfrn, CG5149, alpha-Spec, ATP7, Sf3b5, CG12096, Vps36, LManII, bnk, Ubqn, CG12713, CG4424, Dab, Pcif1, Ocho, Hat1, larp, scyl, PTP-ER, Capr, Pisd, CG15922, CG1360, RYBP,
cerv, tyf, nito, fs(1)N, CG32625, glo, Rad23, Dus4, Pgant9, Nrk, Pi3K21B, CG7227, Mst85C, CG8089, CG4570, Ilp3, me31B, sbr, SNF4Agamma, Usp10, Dhpr, Ptr, TAF1B, SF1, Nnp-1,
Adat1, CG14005, CG17977, cid, Glys, SPoCk, Ctr1A, CG7182, CCT6, RagA-B, CG12402, Gpat4, CG6700, Abp1, SMC5, Rab4, Nurf-38, CG5815, Ravus, CG14722, Bro, CG13000, ATPsyndelta, Mon1, Mdh1,
CG6951, cindr, CG10979, SamDC, Spt5, FBgn0037010, Sas-6, RhoBTB, Saf-B, Txl, CG7841, en, Hmt4-20, CG4598, CG4199, Rab5, yps, Hap40, RpS8, kud, Prx6c, CG10324, CG4360, RpL11, Prosalpha3,
dally, CG16935, Srp9, CG3253, IscU, CG2747, CG6329, FBgn0261014, Ppcdc, Trs23, cnir, Ddx1, smo, CG30096, Tti1, MKP-4, CG12811, Rala, Polr1E, Rpt2, spn-F, Hmgs, axo, Pak, Atg1,
CG3744, CG13454, Dh44, AstC-R1, CG15642, Sgt1, RhoGDI, CG13653, Utx, CG10602, Eno, CG7639, CG15480, RpL3, Cul1, DnaJ-H, CG15625, Ptpa, shams, NUCB1, fwd, Edg78E, Hsc70-4, Ing3, SF2,
AP-2alpha, roh, CG17734, CG13392, FBgn0004364, sisA, pug, spi, HPS1, kune, Tdg, zld, lds, CG31800, GstD11, Dd, ena, CG16974, CG42518, Son, CG9004, CG10479, Oda, eIF3e, DNaseII,
Not1, gammaTub23C, CG4766, Syx17, Sec23, Med, ana1, CG1636, Pi3K92E, ced-6, FBgn0033342, MRP, Axn, Trf2, kst, dpn, Iml1, CG8323, BNIP3, EMC6, Meltrin, E(spl)mdelta-HLH, CG42394, spo, Efa6,
MED11, z, Arpc1, CG42342, CG32344, CG8032, CG18213, Polr2A, CG3529, mip130, Not3, CG2211, CG12909, slv, CdGAPr, CG11170, Hecw, Kdm5, CG9992, Lamtor2, mbo, CG42562, Nup358, CG12104, l(3)05822,
CG9288, CG3045, SmD3, Ret, rau, CG2519, cana, Reepl1, mav, eEF2, CG9168, sens, Josd, CG1103, CG30159, mfas, Set8, lbl, Pcyt1, Nxt1, schlank, Gle1, UQCR-14, CG10428, Syt14,
Cp190, tud, cl, Tsp96F, CG12107, Rbfox1, Dsp1, pths, Or71a, ens, wmd, Syx18, CG31789, Dbp45A, indra, PolZ2, HBS1, stck, Fer1HCH, Cpr60D, CG11597, gdl-ORF39, Drep4, REG, Roc2,
Sugb, CG42633, CG8112, CG10375, mxt, MED8, Vml, CG10011, CG4984, dpy, ITP, cyp33, CG7536, Tmem131, CG43980, eIF2Balpha, Mipp1, Urod, mRpL13, Nhe3, CG1542, CG14757, CG1750, CG17652, nclb,
Noa36, mRpL15, MED27, CG5828, Vap33, CG43658, krz, MED30, CG17186, lqfR, mRpL32, Mrtf, mRpS7, CG18273, CG6073, Prp16, CG15742, Pex1, Syx6, Taf5, CG3437, Rel, Egfr, Lkb1, kto,
brun, eIF3h

Targets from modENCODE-24-JAN-11,REDfly-18-JAN-11 (6):
- brk (brinker)
- Ance (Angiotensin converting enzyme)
- eve (even skipped)
- tin (tinman)
- salm (spalt major)
- Dad (Daughters against dpp)
